EC 2.4.1.5: dextransucrase (BRENDA) (part 7 of 9)
Reaction: Sucrose + [(1->6)-alpha-D-glucosyl]n = D-fructose + [(1->6)-alpha-D-glucosyl]n+1

Protein in Limosilactobacillus ingluviei: A0A0R2GUC5 [Chen 2019]
Substrates and products in Limosilactobacillus ingluviei: sucrose -> D-fructose + ? (dextransucrase capable of producing a dextran polysaccharide with four types of linkages, including 69% (alpha1->6), 24% (alpha1->3), 6% (alpha1->4), and 1% (alpha1->2)) [Chen 2019]
Metals and ions in Limosilactobacillus ingluviei: Ca2+ (1 mM, enhances the transferase activity by 116%) [Chen 2019]; Co2+ (1 mM, enhances the transferase activity by 25%) [Chen 2019]; Cu2+ (1 mM, enhances the transferase activity by 25%) [Chen 2019]; Mg2+ (1 mM, enhances the transferase activity by 10%) [Chen 2019]; Ni2+ (1 mM, enhances the transferase activity by 40%) [Chen 2019]; Zn2+ (1 mM, enhances the transferase activity by 30%) [Chen 2019]
Inhibitors (-) in Limosilactobacillus ingluviei: Fe2+ (1 mM, slight inhibition) [Chen 2019]; Mn2+ (1 mM, slight inhibition) [Chen 2019]
Molecular weight in Limosilactobacillus ingluviei: 117000 Da (SDS-PAGE) [Chen 2019]; 117400 Da (calculated from sequence) [Chen 2019]
pH optimum in Limosilactobacillus ingluviei: 3 [Chen 2019]
pH range in Limosilactobacillus ingluviei: 2.5-7 (pH 2.5: about 75% of maximal activity, pH 7.0: about 70% of maximal activity) [Chen 2019]
Temperature optimum in Limosilactobacillus ingluviei: 35 °C (transglycosylation activity) [Chen 2019]
Temperature range in Limosilactobacillus ingluviei: 30-40 °C (30°C: about 85% of maximal activity, 40°C: about 85% of maximal activity) [Chen 2019]
Cloning in Limosilactobacillus ingluviei: expression in Escherichia coli BL21 (DE3) [Chen 2019]
Names used in Limosilactobacillus ingluviei: Gtf-DSM [Chen 2019]

Protein in Escherichia coli: gene dexYG [Yajie 2008]
Metals and ions in Escherichia coli: Ca2+ (strong activation at 1 mM) [Yajie 2008]; little effect by 1 mM Mg2+ [Yajie 2008]
Inhibitors (-) in Escherichia coli: Cu2+ (strong inhibition at 1 mM) [Yajie 2008]; SDS (strong inhibition) [Yajie 2008]
Subunits in Escherichia coli: x * 170000, recombinant enzyme, SDS-PAGE [Yajie 2008]
Molecular weight in Escherichia coli: 170000 Da (x * 170000, recombinant enzyme, SDS-PAGE) [Yajie 2008]
pH optimum in Escherichia coli: 5.4 (recombinant enzyme) [Yajie 2008]
Temperature optimum in Escherichia coli: 25-30 °C (recombinant enzyme) [Yajie 2008]
pH stability in Escherichia coli: 5-7 (recombinant enzyme, quite stable) [Yajie 2008]
Thermal stability in Escherichia coli: 35 °C (instable above) [Yajie 2008]
Storage in Escherichia coli: 25°C, purified recombinant enzyme, 59% activity remaining after 4 days [Yajie 2008]; 4°C, purified recombinant enzyme, 50% activity remaining after 7 weeks [Yajie 2008]
Cloning in Escherichia coli: gene dexYG, overexpression in Escherichia coli strain BL21(DE3) [Yajie 2008]
Purification in Escherichia coli: recombinant enzyme 11.4fold from Escherichia coli strain BL21(DE3) by ammonium sulfate fractionation and nickel affinity chromatography [Yajie 2008]

Protein in Leuconostoc mesenteroides B-512FMC: B-512FMC [Kitaoka 1999]; studied in [Robyt 2008]; a constitutive mutant of Leuconostoc mesenteroides B-512FMC [Vettori 2012]
Natural substrates and products in Leuconostoc mesenteroides B-512FMC: sucrose + [(1,6)-alpha-D-glucosyl]n -> D-fructose + [(1,6)-alpha-D-glucosyl]n+1 (a highly processive mechanism of dextran biosynthesis, overview) [Robyt 2008]; sucrose + [(1->6)-alpha-D-glucosyl]n -> D-fructose + [(1->6)-alpha-D-glucosyl]n+1 (product: the structure of the commercial B-512F dextran synthesized by strain B-512F dextran sucrase is composed of D-glucose residues, containing 95% alpha-(1,6) linkages in the main chains and 5% alpha-(1,3) branch linkages) [Vettori 2012]; sucrose + [(1->6)-alpha-D-glucosyl]n -> D-fructose + [(1->6)-alpha-D-glucosyl]n+1 (product: the structure of the dextran synthesized by strain FT045B dextran sucrase is composed of D-glucose residues, containing 97.9% alpha-(1,6) linkages in the main chains and 2.1% alpha-(1,3) branch linkages) [Vettori 2012]
Substrates and products in Leuconostoc mesenteroides B-512FMC: the enzyme also catalyzes hydrolysis of D-glucose from the non-reducing ends of dextran chains and transfer of D-glucose from the non-reducing ends of dextran chains to maltose with low efficiency [Kitaoka 1999]; sucrose + (1,6-alpha-D-glucosyl)n <=> D-fructose + (1,6-alpha-D-glucosyl)n+1 (high amounts of enzyme catalyze the hydrolysis of the D-glucose residues from the ends of the dextran chains, giving a decrease in the amount of dextran) [Kitaoka 1999]; sucrose + isomaltose -> D-fructose + isomaltotriose [Robyt 2008]; sucrose + [(1,6)-alpha-D-glucosyl]n -> D-fructose + [(1,6)-alpha-D-glucosyl]n+1 (the enzyme performs dextran synthesis from sucrose, but D-glucose and sucrose are no initiator primers. Both D-glucose and dextran are covalently attached to B-512FMC dextransucrase at the active site during polymerization. The D-glucose moieties of sucrose are added to the reducing ends of the covalently linked growing dextran chains. Asp551, Glu589, and Asp 622 at the active sites of glucansucrases participate in the polymerization of dextran and related glucans from a single active site by the addition of the D-glucose moiety of sucrose to the reducing ends of the covalently linked glucan chains in a two catalytic-site, insertion mechanism overview. In the early stages of the reaction the products are D-glucose, D-fructose, leucrose, and isomaltodextrins in low, exponentially decreasing amounts from DP 2-5, with minuscule amounts of DP 6-12, but exponentially decreasing amounts of isomaltodextrins, down to minuscule amounts of DP 20-25, overview) [Robyt 2008]; sucrose + [(1->6)-alpha-D-glucosyl]n -> D-fructose + [(1->6)-alpha-D-glucosyl]n+1 [Vettori 2012]

Protein in Leuconostoc mesenteroides NRRL B-512F: NRRL B-512F [Gomez de Segura 2004, Richard 2005, Goulas 2004, Funane 2005, Berensmeier 2004, Moulis 2006a, Purama 2005, Moulis 2006b, Goyal 2007]; studied in [Bertrand 2006, Nigam 2006, Erhardt 2008a, Moulis 2008, Honorato 2009]; dsr S (Q9L3Z9) (gene dsrS) [Irague 2013]
Natural substrates and products in Leuconostoc mesenteroides NRRL B-512F: sucrose + dextran -> D-fructose + ? (glucose transfer, a step in production of isomaltose, overview) [Erhardt 2008a]; sucrose + [(1->6)-alpha-D-glucosyl]n -> D-fructose + [(1->6)-alpha-D-glucosyl]n+1 [Irague 2013]
Substrates and products in Leuconostoc mesenteroides NRRL B-512F: sucrose + 1,5-anhydro-D-fructose -> alpha-D-glucopyranosyl-(1,6)-1,5-anhydro-D-fructose + alpha-D-glucopyranosyl-(1,6)-alpha-D-glucopyranosyl-(1,6)-O-1,5-anhydro-D-fructose + alpha-D-glucopyranosyl-(1,6)-alpha-D-glucopyranosyl-(1,6)-alpha-D-glucopyranosyl-(1,6)-O-1,5-anhydro-D-fructose (the amount of 1,5-anhydro-D-fructo-glucooligosaccharides produced and the average DP increases by using a high sucrose/1,5-anhydro-D-fructose molar ratio and high total sugar concentration) [Richard 2005]; sucrose + (1,6-alpha-D-glucosyl)n -> D-fructose + (1,6-alpha-D-glucosyl)n+1 (native enzyme produces mainly 6-linked glucopyranosylresidues, while Escherichia coli recombinant enzyme produces a glucan consisting of 70% 6-linked glucopyranosyl residues and 15% 3,6-glucopyranosyl residues. Mutant enzyme T350K and S455K produce a glucan with 85% 6-linked glucopyranosyl residues. The mutant T350K/S455K produces adhesive, water-insoluble glucan with 77% 6-linked glucopyranosyl residues, 8% 3,6-linked glucopyranosyl residues and 4% 2,6-linked glucopyranosyl residues) [Funane 2005]; luteolin + sucrose -> luteolin-3'-O-alpha-D-glucopyranoside + luteolin-4'-O-alpha-D-glucopyranoside (44% conversion; product: luteolin-3'-O-alpha-D-glucopyranoside is the major product) [Bertrand 2006]; myricetin + sucrose -> ? (49% conversion) [Bertrand 2006]; sucrose + (1,6-alpha-D-glucosyl)n -> D-fructose + (1,6-alpha-D-glucosyl)n+1 (dextransucrase preferentially produces an isomaltooligosaccharide series, whose concentration is always low because of the high ability of these products to be elongated and form high molecular weight dextran. In dextransucrase, the A repeats define anchoring zones for the growing chains, favoring their elongation. Based on these results, a semi-processive mechanism involving only one active site and an elongation by the non-reducing end is proposed) [Moulis 2006b]; sucrose + dextran -> D-fructose + ? (glucose transfer) [Erhardt 2008a]

Protein in Leuconostoc mesenteroides 0326: dexYG (Q2I2N5) (gene dexYG) [Zhang 2008]; studied in [Zhang 2009b]; dexYG (Q2I2N5) [Wang 2017, Li 2017]
Substrates and products in Leuconostoc mesenteroides 0326: glucose transfer from sucrose to dextran of about 68 kDa by the recombinant enzyme expressed in Escherichia coli [Zhang 2008]; sucrose + maltose -> D-fructose + ? [Wang 2017]; sucrose -> D-fructose + ? (a dextransucrase efficient in synthesizing oligosaccharides is designed. The truncation mutant DSR-S1-DELTAA (residues 1-3087 bp) by deleting the 1494 bp fragment of the C-terminal.The mutant enzyme (MW: 110 kDa) loses activity, when sucrose is used as only substrate. After adding an acceptor, DSR-S1-DELTAA is fully activated but with heavily impaired polysaccharide synthesis ability. The enzyme produces a large amount of oligosaccharides. DSR-S1-DELTAA shows transglycosylation for synthesizing more oligosaccharides of lower degree of polymerization (DP) with different acceptors, and it also improves the selection range of dextransucrase acceptor response to acceptors. The enzyme can be applied in glycodiversifcation studies) [Li 2017]; sucrose + cellobiose -> D-fructose + ? (a dextransucrase efficient in synthesizing oligosaccharides is designed. The truncation mutant DSR-S1-DELTAA (residues 1-3087 bp) by deleting the 1494 bp fragment of the C-terminal.The mutant enzyme (MW: 110 kDa) loses activity, when sucrose is used as only substrate. After adding an acceptor, DSR-S1-DELTAA is fully activated but with heavily impaired polysaccharide synthesis ability. The enzyme produces a large amount of oligosaccharides. DSR-S1-DELTAA shows transglycosylation for synthesizing more oligosaccharides of lower degree of polymerization (DP) with different acceptors, and it also improves the selection range of dextransucrase acceptor response to acceptors. The enzyme can be applied in glycodiversifcation studies) [Li 2017]; sucrose + maltose -> D-fructose + ? (a dextransucrase efficient in synthesizing oligosaccharides is designed. The truncation mutant DSR-S1-DELTAA (residues 1-3087 bp) by deleting the 1494 bp fragment of the C-terminal.The mutant enzyme (MW: 110 kDa) loses activity, when sucrose is used as only substrate. After adding an acceptor, DSR-S1-DELTAA is fully activated but with heavily impaired polysaccharide synthesis ability. The enzyme produces a large amount of oligosaccharides. DSR-S1-DELTAA shows transglycosylation for synthesizing more oligosaccharides of lower degree of polymerization (DP) with different acceptors, and it also improves the selection range of dextransucrase acceptor response to acceptors. The enzyme can be applied in glycodiversifcation studies) [Li 2017]
Substrates and products in Leuconostoc mesenteroides 0326: sucrose + raffinose -> D-fructose + ? (a dextransucrase efficient in synthesizing oligosaccharides is designed. The truncation mutant DSR-S1-DELTAA (residues 1-3087 bp) by deleting the 1494 bp fragment of the C-terminal.The mutant enzyme (MW: 110 kDa) loses activity, when sucrose is used as only substrate. After adding an acceptor, DSR-S1-DELTAA is fully activated but with heavily impaired polysaccharide synthesis ability. The enzyme produces a large amount of oligosaccharides. DSR-S1-DELTAA shows transglycosylation for synthesizing more oligosaccharides of lower degree of polymerization (DP) with different acceptors, and it also improves the selection range of dextransucrase acceptor response to acceptors. The enzyme can be applied in glycodiversifcation studies) [Li 2017]; sucrose + stachyose tetrahydrate -> D-fructose + ? (a dextransucrase efficient in synthesizing oligosaccharides is designed. The truncation mutant DSR-S1-DELTAA (residues 1-3087 bp) by deleting the 1494 bp fragment of the C-terminal.The mutant enzyme (MW: 110 kDa) loses activity, when sucrose is used as only substrate. After adding an acceptor, DSR-S1-DELTAA is fully activated but with heavily impaired polysaccharide synthesis ability. The enzyme produces a large amount of oligosaccharides. DSR-S1-DELTAA shows transglycosylation for synthesizing more oligosaccharides of lower degree of polymerization (DP) with different acceptors, and it also improves the selection range of dextransucrase acceptor response to acceptors. The enzyme can be applied in glycodiversifcation studies) [Li 2017]

Protein in Leuconostoc mesenteroides B-1299CB4: gene dsrBCB4 [Kang 2008]; O52224 (gene dsrBCB4) [Kim 2009b]; dsrE563 (G8XR50) (constitutive gene dsrE563) [Kang 2013]
Natural substrates and products in Leuconostoc mesenteroides B-1299CB4: sucrose + [(1->6)-alpha-D-glucosyl]n -> D-fructose + [(1->6)-alpha-D-glucosyl]n+1 [Kang 2013]
Substrates and products in Leuconostoc mesenteroides B-1299CB4: the dextransucrase DSRBCB4 synthesizes only alpha-1,6-linked dextran, the recombinantly expressed DSRBCB4 synthesizes oligosaccharides in the presence of maltose or isomaltose as an acceptor, the products including alpha-1,6-linked glucosyl residues in addition to the maltosyl or isomaltosyl residue, conserved amino acid residues in the catalytic core, D530, E568, and D641, that are critical for enzyme activity, NMR product analysis, overview [Kang 2008]; engineered recombinant mutant enzyme DXSR, a fusion of dextransucrase and dextranase, produces linear isomalto-oligosaccharides with DP2-DP10 using sucrose as a sole substrate. DXSR gives 30fold higher production of isomalto-oligosaccharides than that of an equal activity mixture of the two enzymes such as dextranase and dextransucrase; products: (not stated) [Kim 2009b]; dextran product analysis by treatment with Penicillium dextranase and by thin layer chromatography, and by NMR spectroscopy [Kang 2013]; sucrose + D-glucose -> D-fructose + [(1->6)-alpha-D-glucosyl]n+1 (product: products determined are leucrose, isomaltose, glucosyl leucroside, isomaltotriose, isomaltosyl leucroside, and isomaltotetrose) [Kang 2013]; sucrose + isomaltose -> D-fructose + [(1->6)-alpha-D-glucosyl]n+1 (product: products determined are leucroside, glucosyl leucroside, isomaltotriose, and isomaltotetraose) [Kang 2013]; sucrose + maltose -> D-fructose + [(1->6)-alpha-D-glucosyl]n+1 (product: products determined are panose, alpha-isomaltosyl-1,6-alpha-D-glucopyranosyl-1,4-D-glucopyranose, and alpha-isomaltotriosyl-1,6-alpha-D-glucopyranosyl-1,4-D-glucopyranose) [Kang 2013]

Protein in Leuconostoc mesenteroides subsp. dextranicum: studied in [Majumder 2008, Singh 2008]
Substrates and products in Leuconostoc mesenteroides subsp. dextranicum: sucrose + [(1,6)-alpha-D-glucosyl]n -> D-fructose + [(1,6)-alpha-D-glucosyl]n+1 [Singh 2008]
Localisation in Leuconostoc mesenteroides subsp. dextranicum: extracellular (the enzyme is secreted) [Majumder 2008]; extracellular [Singh 2008]
Source tissue in Leuconostoc mesenteroides subsp. dextranicum: optimization of the medium and fermentation for the enzyme production of by strain NRRL B-1146, calculations and statistical analysis, overview. Maximized activity is 6.4 U/ml [Majumder 2008]
Variants in Leuconostoc mesenteroides subsp. dextranicum: usage of two different artificial intelligence techniques, artificial neural network and genetic algorithm, for optimizing fermentation medium for the production of glucansucrase resulting in production of 6.75 U/ml, method development, overview [Singh 2008]
pH optimum in Leuconostoc mesenteroides subsp. dextranicum: 5.4 (assay at) [Majumder 2008, Singh 2008]
Temperature optimum in Leuconostoc mesenteroides subsp. dextranicum: 30 °C (assay at) [Majumder 2008, Singh 2008]
Names used in Leuconostoc mesenteroides subsp. dextranicum: glucansucrase [Majumder 2008, Singh 2008]; glucosyltransferase [Majumder 2008]

Protein in Leuconostoc mesenteroides B-1299CB: studied in [Kim 2009a]; BF563 [Seo 2009]
Substrates and products in Leuconostoc mesenteroides B-1299CB: no activity with 2-propanol, MALDI-TOF-mass spectrometry and NMR, structures and HMBC correlations, product analysis [Kim 2009a]; sucrose + 3-methyl-1-butanol -> D-fructose + 3-methylbutyl alpha-D-glucoside [Kim 2009a]; sucrose + ethanol -> D-fructose + ethyl alpha-D-glucoside [Kim 2009a]; sucrose + methanol -> D-fructose + methyl alpha-D-glucoside [Kim 2009a]; sucrose + n-propanol -> D-fructose + propyl alpha-D-glucoside [Kim 2009a]; sucrose + hydroquinone -> D-fructose + 4-hydroxyphenyl-alpha-D-glucopyranoside (optimum condition for 4-hydroxyphenyl-alpha-D-glucopyranoside synthesis is 450 mM hydroquinone, 215 mM sucrose, and 0.55 U/ml dextransucrase; product: NMR product identification, the product shows antioxidant nitrite- and diphenylpicryl-hydrazyl scavenging activity, to a higher extent than beta-arbutin) [Seo 2009]

Protein in Streptococcus sanguinis: studied in [Grahame 1985]; ATCC 10558 [Huang 1979]
Substrates and products in Streptococcus sanguinis: sucrose + (1,6-alpha-D-glucosyl)n -> D-fructose + (1,6-alpha-D-glucosyl)n+1 [Grahame 1985, Huang 1979]
Source tissue in Streptococcus sanguinis: culture medium [Huang 1979]
Molecular weight in Streptococcus sanguinis: 100000 Da (about) [Huang 1979]
pH optimum in Streptococcus sanguinis: 5.2-6.2 [Huang 1979]
Purification in Streptococcus sanguinis: 2 forms [Grahame 1985, Huang 1979]

Protein in Talaromyces aculeatus: strain ATCC 10409 [Erhardt 2008b]
Natural substrates and products in Talaromyces aculeatus: sucrose + dextran -> D-fructose + ? (glucose transfer reaction) [Erhardt 2008b]
Localisation in Talaromyces aculeatus: extracellular [Erhardt 2008b]
Source tissue in Talaromyces aculeatus: mycelium [Erhardt 2008b]
Variants in Talaromyces aculeatus: co-immobilization of the enzyme with dextranase, EC 3.2.1.11, on calcium alginate, optimization of isomalto-oligosacchrides by the system, overview [Erhardt 2008b]
pH optimum in Talaromyces aculeatus: 5.4 (assay at) [Erhardt 2008b]
Temperature optimum in Talaromyces aculeatus: 30 °C (assay at) [Erhardt 2008b]

Protein in Leuconostoc citreum B/110-1-2: D5FS20 [Fraga Vidal 2011]; D5FS20 (isolated from sugarcane juice) [Vidal 2011]
Natural substrates and products in Leuconostoc citreum B/110-1-2: dextransucrase DSR-F from Leuconostoc citreum B/110-1-2 is a novel sucrose glucosyltransferase specific for alpha-1,6 and alpha-1,3 glucosidic bond synthesis, with alpha-1,4 branching [Fraga Vidal 2011]; structural analysis, by HPAEC-PAD, HPSEC, and 13C-NMR, of the polymer and oligodextrans produced by the B/110-1-2 dextransucrases, overview [Vidal 2011]; sucrose + [(1->6)-alpha-D-glucosyl]n -> D-fructose + [(1->6)-alpha-D-glucosyl]n+1 [Vidal 2011]
Substrates and products in Leuconostoc citreum B/110-1-2: the recombinant enzyme catalyzes oligosaccharides synthesis from sucrose as donor and maltose acceptor [Fraga Vidal 2011]

Protein in Leuconostoc mesenteroides NRRl B-512(F): NRRl B-512(F) [Miller 1986a, Miller 1986b, Miller 1986c, Michiels 1991, Kaboli 1980, Kobayashi 1980, Kobayashi 1986b, Monchois 1997, Goyal 1998]
Substrates and products in Leuconostoc mesenteroides NRRl B-512(F): sucrose + (1,6-alpha-D-glucosyl)n -> D-fructose + (1,6-alpha-D-glucosyl)n+1 [Miller 1986a, Miller 1986b, Miller 1986c, Michiels 1991, Kaboli 1980, Kobayashi 1980, Kobayashi 1986b, Monchois 1997, Goyal 1998]; alpha-D-glucopyranosyl fluoride + ? -> ? [Michiels 1991]; the enzyme possesses enhanced levels of sucrose hydrolyzing activity [Kobayashi 1980]; a lysine residue is present at the active site and is essential for the activity [Goyal 1998]

Protein in Leuconostoc mesenteroides B-512FMCM: B-512FMCM [Kim 2003]; studied in [Kim 2008, Nam 2017b]
Substrates and products in Leuconostoc mesenteroides B-512FMCM: sucrose + (1,6-alpha-D-glucosyl)n -> D-fructose + (1,6-alpha-D-glucosyl)n+1 (with increasing concentrations of sucrose, from 0.1 to 4.0 M, the amount of high-molecular weight dextran decreases with a concomitant increase in low-molecular weight dextran. At 0.1 M sucrose, pH 5.5, and 28°C, 99.8% of the dextran had a MW of more than 1000000 Da and at 4.0 M sucrose, 69.9% have a MW below 100000 Da and 30.1% have a MW of more than 1000000 Da, giving a bimodal distribution. The degree of branching increased from 5% for 0.1 M sucrose to 16.6% for 4.0 M sucrose. The temperature has very little effect on the size of the dextran, which is above 1000000 Da, but it has a significant effect on the degree of branching, which is 4.8% at 4 °C and increases to 14.7% at 45°C. Both the molecular weight and the degree of branching are not significantly affected by different pH values between 4.5 and 6.0) [Kim 2003]; synthesis of a series of cellobio-oligosaccharides from cellobiose by dextransucrase performed transglycosylation, method optimization, overview [Kim 2008]; sucrose + caffeic acid -> D-fructose + caffeic acid-3-O-alpha-D-glucopyranoside [Nam 2017b]

References:
[Miller 1986a] Miller, A.W.; Eklund, S.H.; Robyt, J.F. Milligram to gram scale purification and characterization of dextransucrase from Leuconostoc mesenteroides NRRL B-512F (1986), Carbohydr. Res., 147, 119-133.
[Grahame 1985] Grahame, D.A.; Mayer, R.M. Purification, and comparison, of two forms of dextransucrase from Streptococcus sanguis (1985), Carbohydr. Res., 142, 285-298.
[Huang 1979] Huang, S.; Lee, H.C.; Mayer, R.M. The purification and properties of dextransucrase from Streptococcus sanguis ATCC 10558 (1979), Carbohydr. Res., 74, 287-300.
[Miller 1986b] Miller, A.W.; Robyt, J.F. Activation and inhibition of dextransucrase by calcium (1986), Biochim. Biophys. Acta, 880, 32-39.
[Miller 1986c] Miller, A.W.; Robyt, J.F. Inhibition of dextransucrase by Zn2+, Ni2+, Co2+, and Tris(hydroxymethyl)aminomethane (Tris) (1986), Arch. Biochem. Biophys., 248, 579-586.
[Michiels 1991] Michiels, A.G.; Wang, A.Y.; Clark, D.S.; Blanch, H.W. Inhibition of dextransucrase by alpha-D-glucose derivatives (1991), Appl. Biochem. Biotechnol., 31, 237-246.
[Kaboli 1980] Kaboli, H.; Reilly, P.J. Immobilization and properties of Leuconostoc mesenteroides dextransucrase (1980), Biotechnol. Bioeng., 22, 1055-1069.
[Kobayashi 1980] Kobayashi, M.; Matsuda, K. Characterization of the multiple forms and main component of dextransucrase from Leuconostoc mesenteroides NRRL B-512F (1980), Biochim. Biophys. Acta, 614, 46-62.
[Kobayashi 1986b] Kobayashi, M.; Mihara, K.; Matsuda, K. Dextransucrase from Leuconostoc mesenteroides NRRL B-512F: Characterization of the enzyme bound to Sephadex gel (1986), Agric. Biol. Chem., 50, 551-556.
[Monchois 1997] Monchois, V.; Remaud-Simeon, M.; Russell, R.R.B.; Monsan, P.; Willemot, R.M. Characterization of Leuconostoc mesenteroides NRRL B-512F dextransucrase (DSRS) and identification of amino-acid residues playing a key role in enzyme activity (1997), Appl. Microbiol. Biotechnol., 48, 465-472.
[Goyal 1998] Goyal, A.; Katiyar, S.S. Studies on the inactivation of Leuconostoc mesenteroides NRRL B-512F dextransucrase by o-phthalaldehyde: evidence for the presence of an essential lysine residue at the active site (1998), J. Enzyme Inhib., 13, 147-160.
[Kitaoka 1999] Kitaoka, M.; Robyt, J.F. Mechanism of the action of Leuconostoc mesenteroides B-512FMC dextransucrase: kinetics of the transfer of D-glucose to maltose and the effects of enzyme and substrate concentrations (1999), Carbohydr. Res., 320, 183-191.
[Gomez de Segura 2004] Gomez de Segura, A.; Alcalde, M.; Yates, M.; Rojas-Cervantes, M.L.; Lopez-Cortes, N.; Ballesteros, A.; Plou, F.J. Immobilization of dextransucrase from Leuconostoc mesenteroides NRRL B-512F on Eupergit C supports (2004), Biotechnol. Prog., 20, 1414-1420.
[Kim 2003] Kim, D.; Robyt, J.F.; Lee, S.Y.; Lee, J.H.; Kim, Y.M. Dextran molecular size and degree of branching as a function of sucrose concentration, pH, and temperature of reaction of Leuconostoc mesenteroides B-512FMCM dextransucrase (2003), Carbohydr. Res., 338, 1183-1189.
[Richard 2005] Richard, G.; Yu, S.; Monsan, P.; Remaud-Simeon, M.; Morel, S. A novel family of glucosyl 1,5-anhydro-D-fructose derivatives synthesised by transglucosylation with dextransucrase from Leuconostoc mesenteroides NRRL B-512F (2005), Carbohydr. Res., 340, 395-401.
[Goulas 2004] Goulas, A.K.; Fisher, D.A.; Grimble, G.K.; Grandison, A.S.; Rastall, R.A. Synthesis of isomaltooligosaccharides and oligodextrans by the combined use of dextransucrase and dextranase (2004), Enzyme Microb. Technol., 35, 327-338.
[Funane 2005] Funane, K.; Ishii, T.; Ono, H.; Kobayashi, M. Changes in linkage pattern of glucan products induced by substitution of Lys residues in the dextransucrase (2005), FEBS Lett., 579, 4739-4745.
[Berensmeier 2004] Berensmeier, S.; Ergezinger, M.; Bohnet, M.; Buchholz, K. Design of immobilised dextransucrase for fluidised bed application (2004), J. Biotechnol., 114, 255-267.
[Bertrand 2006] Bertrand, A.; Morel, S.; Lefoulon, F.; Rolland, Y.; Monsan, P.; Remaud-Simeon, M. Leuconostoc mesenteroides glucansucrase synthesis of flavonoid glucosides by acceptor reactions in aqueous-organic solvents (2006), Carbohydr. Res., 341, 855-863.
[Moulis 2006a] Moulis, C.; Arcache, A.; Escalier, P.C.; Rinaudo, M.; Monsan, P.; Remaud-Simeon, M.; Potocki-Veronese, G. High-level production and purification of a fully active recombinant dextransucrase from Leuconostoc mesenteroides NRRL B-512F (2006), FEMS Microbiol. Lett., 261, 203-210.
[Purama 2005] Purama, R.K.; Goyal, A. Dextransucrase production by Leuconostoc mesenteroides (2005), Indian J. Microbiol., 45, 89-101.
[Moulis 2006b] Moulis, C.; Joucla, G.; Harrison, D.; Fabre, E.; Potocki-Veronese, G.; Monsan, P.; Remaud-Simeon, M. Understanding the polymerization mechanism of glycoside-hydrolase family 70 glucansucrases (2006), J. Biol. Chem., 281, 31254-31267.
[Goyal 2007] Goyal, A.; Tyagi, D.P.; Katiyar, S.S. Identification of a single and non-essential cysteine residue in dextransucrase of Leuconostoc mesenteroides NRRL B-512F (2007), J. Enzyme Inhib. Med. Chem., 22, 111-113.
[Nigam 2006] Nigam, M.; Goyal, A.; Katiyar, S.S. High yield purification of dextransucrase from Leuconostoc mesenteroides NRRL B-512F by phase partitioning (2006), J. Food Biochem., 30, 12-20.
[Erhardt 2008a] Erhardt, F.A.; Kuegler, J.; Chakravarthula, R.R.; Joerdening, H.J. Co-Immobilization of dextransucrase and dextranase for the facilitated synthesis of isomalto-oligosaccharides: Preparation, characterization and modeling (2008), Biotechnol. Bioeng., 100, 673-683.
[Kim 2008] Kim, M.; Day, D.F. Optimization of oligosaccharide synthesis from cellobiose by dextransucrase (2008), Appl. Biochem. Biotechnol., 148, 189-198.
[Moulis 2008] Moulis, C.; Medina, G.V.; Suwannarangsee, S.; Monsan, P.; Remaud-Simeon, M.; Potocki-Veronese, G. One-step synthesis of isomalto-oligosaccharide syrups and dextrans of controlled size using engineered dextransucrase (2008), Biocatal. Biotransform., 26, 141-151.
[Erhardt 2008b] Erhardt, F.A.; Stammen, S.; Joerdening, H.J. Production, characterization and (co-)immobilization of dextranase from Penicillium aculeatum (2008), Biotechnol. Lett., 30, 1069-1073.
[Zhang 2008] Zhang, H.; Hu, Y.; Zhu, C.; Zhu, B.; Wang, Y. Cloning, sequencing and expression of a dextransucrase gene (dexYG) from Leuconostoc mesenteroides (2008), Biotechnol. Lett., 30, 1441-1446.
[Kang 2008] Kang, H.K.; Kim, Y.M.; Kim, D.M. Functional, genetic, and bioinformatic characterization of dextransucrase (DSRBCB4) gene in Leuconostoc mesenteroides B-1299CB4 (2008), J. Microbiol. Biotechnol., 18, 1050-1058.
[Majumder 2008] Majumder, A.; Goyal, A. Enhanced production of exocellular glucansucrase from Leuconostoc dextranicum NRRL B-1146 using response surface method (2008), Biores. Technol., 99, 3685-3691.
[Singh 2008] Singh, A.; Majumder, A.; Goyal, A. Artificial intelligence based optimization of exocellular glucansucrase production from Leuconostoc dextranicum NRRL B-1146 (2008), Biores. Technol., 99, 8201-8206.
[Kim 2009a] Kim, Y.M.; Kim, B.H.; Ahn, J.S.; Kim, G.E.; Jin, S.D.; Nguyen, T.H.; Kim, D. Enzymatic synthesis of alkyl glucosides using Leuconostoc mesenteroides dextransucrase (2009), Biotechnol. Lett., 31, 1433-1438.
[Robyt 2008] Robyt, J.F.; Yoon, S.H.; Mukerjea, R. Dextransucrase and the mechanism for dextran biosynthesis (2008), Carbohydr. Res., 343, 3039-3048.
[Kim 2009b] Kim, Y.; Seo, M.; Kang, H.; Atsuo, K.; Kim, D. Construction of a fusion enzyme of dextransucrase and dextranase: application for one-step synthesis of isomalto-oligosaccharides (2009), Enzyme Microb. Technol., 44, 159-164.
[Seo 2009] Seo, E.; Kang, J.; Lee, J.; Kim, G.; Kim, G.; Kim, D. Synthesis and characterization of hydroquinone glucoside using Leuconostoc mesenteroides dextransucrase (2009), Enzyme Microb. Technol., 45, 355-360.
[Honorato 2009] Honorato, T.; Rodrigues, S. Dextransucrase stability in cashew apple juice (2009), Food Bioproc. Technol., 3, 105-110.
[Zhang 2009b] Zhang, H.; Mao, X.; Wang, Y.; Hu, X. Optimization of culture conditions for high-level expression of dextransucrase in Escherichia coli (2009), J. Food Agric. Environ., 7, 75-78.
[Yajie 2008] Yajie, W.; Hongbin, Z.; Xueqin, H.; Chunbao, Z.; Youjia, H. Purification and characterization of recombinant Escherichia coli dextransucrase (2008), Wei Sheng Wu Xue Bao, 48, 1266-1269.
[Vettori 2012] Vettori, M.; Franchetti, S.; Contiero, J. Structural characterization of a new dextran with a low degree of branching produced by Leuconostoc mesenteroides FT045B dextransucrase (2012), Carbohydr. Polym., 88, 1440-1444.
[Fraga Vidal 2011] Fraga Vidal, R.; Moulis, C.; Escalier, P.; Remaud-Simeon, M.; Monsan, P. Isolation of a gene from Leuconostoc citreum B/110-1-2 encoding a novel dextransucrase enzyme (2011), Curr. Microbiol., 62, 1260-1266.
[Vidal 2011] Vidal, R.F.; Martinez, A.; Moulis, C.; Escalier, P.; Morel, S.; Remaud-Simeon, M.; Monsan, P. A novel dextransucrase is produced by Leuconostoc citreum strain B/110-1-2: an isolate used for the industrial production of dextran and dextran derivatives (2011), J. Ind. Microbiol. Biotechnol., 38, 1499-1506.
[Kang 2013] Kang, H.K.; Ko, E.A.; Kim, J.H.; Kim, D. Molecular cloning and characterization of active truncated dextransucrase from Leuconostoc mesenteroides B-1299CB4 (2013), Bioprocess Biosyst. Eng., 36, 857-865.
[Irague 2013] Irague, R.; Tarquis, L.; Andre, I.; Moulis, C.; Morel, S.; Monsan, P.; Potocki-Veronese, G.; Remaud-Simeon, M. Combinatorial engineering of dextransucrase specificity (2013), PLoS ONE, 8, e77837.
[Wang 2017] Wang, C.; Zhang, H.B.; Li, M.Q.; Hu, X.Q.; Li, Y. Functional analysis of truncated and site-directed mutagenesis dextransucrases to produce different type dextrans (2017), Enzyme Microb. Technol., 102, 26-34 .
[Li 2017] Li, Q.P.; Wang, C.; Zhang, H.B.; Hu, X.Q.; Li, R.H.; Hua, J.H. Designing of a novel dextransucrase efficient in synthesizing oligosaccharides (2017), Int. J. Biol. Macromol., 95, 696-703 .
[Nam 2017b] Nam, S.H.; Kim, Y.M.; Walsh, M.K.; Wee, Y.J.; Yang, K.Y.; Ko, J.A.; Han, S.; Thanh Hanh Nguyen, T.; Kim, J.Y.; Kim, D. Synthesis and functional characterization of caffeic acid glucoside using Leuconostoc mesenteroides dextransucrase (2017), J. Agric. Food Chem., 65, 2743-2750 .
[Chen 2019] Chen, Z.; Tian, Y.; Zhang, W.; Guang, C.; Meng, X.; Mu, W. Novel dextransucrase Gtf-DSM, highly similar in sequence to reuteransucrase GtfO, displays unique product specificity (2019), J. Agric. Food Chem., 67, 12806-12815 .